A human signalling or metabolic network element (an asterisk marks a variant)

Definition
EGF -> EGFR -> PLCG -> IP3 -> (Ca2+,DAG) -> PKC -> RAF -> MEK -> ERK -> CCND1

Steps
Step 1: EGF activates EGFR.
Step 2: EGFR activates PLCG (PLCG1, PLCG2).
Step 3: PLCG leads to IP3 (D-myo-Inositol 1, 4, 5-trisphosphate).
Step 4: IP3 leads to (Ca2+,DAG) (Calcium cation, Diacylglycerol).
Step 5: (Ca2+,DAG) activates PKC (PRKCA, PRKCB, PRKCG).
Step 6: PKC activates RAF (ARAF, BRAF, RAF1).
Step 7: RAF activates MEK (MAP2K1, MAP2K2).
Step 8: MEK activates ERK (MAPK1, MAPK3).
Step 9: ERK activates CCND1.

Metabolites
- D-myo-Inositol 1,4,5-trisphosphate (C01245)
- Calcium cation (C00076)
- Diacylglycerol (C00165)

Genes
- EGF; epidermal growth factor (GeneID 1950)
- EGFR; epidermal growth factor receptor (GeneID 1956)
- PLCG1; phospholipase C gamma 1 (GeneID 5335)
- PLCG2; phospholipase C gamma 2 (GeneID 5336)
- PRKCA; protein kinase C alpha (GeneID 5578)
- PRKCB; protein kinase C beta (GeneID 5579)
- PRKCG; protein kinase C gamma (GeneID 5582)
- ARAF; A-Raf proto-oncogene, serine/threonine kinase (GeneID 369)
- BRAF; B-Raf proto-oncogene, serine/threonine kinase (GeneID 673)
- RAF1; Raf-1 proto-oncogene, serine/threonine kinase (GeneID 5894)
- MAP2K1; mitogen-activated protein kinase kinase 1 (GeneID 5604)
- MAP2K2; mitogen-activated protein kinase kinase 2 (GeneID 5605)
- MAPK1; mitogen-activated protein kinase 1 (GeneID 5594)
- MAPK3; mitogen-activated protein kinase 3 (GeneID 5595)
- CCND1; cyclin D1 (GeneID 595)

This network is EGF-EGFR-PLCG-ERK signaling pathway.
KEGG network element N00023, Homo sapiens
Type: Reference

Network maps
- Non-small cell lung cancer (nt06266)
- Calcium signaling (cancer) (nt06220)

Pathways
- Calcium signaling pathway (hsa04020)

References
- Heo JS et al. EGF stimulates proliferation of mouse embryonic stem cells: involvement of Ca2+ influx and p44/42 MAPKs. Am J Physiol Cell Physiol 290:C123-33 (2006) doi:10.1152/ajpcell.00142.2005
